One subsystem of iEC1356_Bl21DE3, a genome-scale metabolic model of Escherichia coli BL21(DE3): 4 reactions and 4 genes.
The model file names no subsystems; reactions are grouped by the subsystem or pathway that their identifiers have in BiGG, VMH, KEGG or MetaCyc, so a group may be only a fragment of its pathway.

reaction | equation | compartment | EC | gene rule | PMID
Glyoxalate carboligase | 2 Glyoxylate + H+ => 2-Hydroxy-3-oxopropanoate + CO2 | cytosol | 4.1.1.47 | ECD_RS02385 | -
Glycerate kinase | ATP + (R)-Glycerate => 3-Phospho-D-glycerate + ADP + H+ | cytosol | 2.7.1.31 | ECD_RS02415 | -
Glycolate dehydrogenase (NAD) | Glyoxylate + H+ + Nicotinamide adenine dinucleotide - reduced => Glycolate + Nicotinamide adenine dinucleotide | cytosol | 1.1.1.79, 1.1.1.26, 1.1.1.29 | ECD_RS17790 or ECD_RS05490 | -
Glycolate dehydrogenase (NADP) | Glyoxylate + H+ + Nicotinamide adenine dinucleotide phosphate - reduced => Glycolate + Nicotinamide adenine dinucleotide phosphate | cytosol | 1.1.1.79 | ECD_RS05490 or ECD_RS17790 | -

Genes: ECD_RS02385, ECD_RS02415, ECD_RS17790, ECD_RS05490

Subsystem: Glyoxylate Metabolism